Organism: Homo sapiens

Regulation collected from pathway and interaction resources:
1. Signalling regulators without a cited paper, each inhibits [this gene product]: HES1, NOTCH1, YY1 [Wang]
2. HES1 (Transcription factor HES-1) represses transcription of [this gene product] [ExTRI, NTNU.Curated, Pavlidis2021; PMID 11038350, 11855828]
3. YY1 (Transcriptional repressor protein YY1) represses transcription of [this gene product] [ExTRI, NTNU.Curated; PMID 11038350]
4. Binding partners, no direction known: GNB1 [Cui2007, Wang]; MTG1 [Cui2007, Wang]

Intercellular roles and location: intracellular, receptor, transmembrane, transmembrane predicted

Target: GAA
Identifier: P10253
Protein name: Lysosomal alpha-glucosidase